MNXR201678: reaction in the MetaNetX namespace

Reaction: (R)-carnitine [side 1] + glycine betaine [side 2] = (R)-carnitine [side 2] + glycine betaine [side 1]
Mass and charge balanced. Transport between compartments.
Compounds:
- (R)-carnitine (MNXM1105737; chebi:16347), C7H15NO3, charge 0, SMILES C[N+](C)(C)C[C@H](O)CC(=O)[O-]
- glycine betaine (MNXM289; chebi:17750), C5H11NO2, charge 0, SMILES C[N+](C)(C)CC(=O)[O-]

The same reaction in each source database:
- Rhea 72119: glycine betaine(out) + (R)-carnitine(in) = glycine betaine(in) + (R)-carnitine(out)
